# Dicloxacillin
KEGG drug group DG00540

Class:
- Antibacterial
- DG01710  beta-Lactam antibiotic
- DG01713  Penicillin skeleton group
- DG01480  Penicillin
- DG01779  beta-Lactamase resistant penicillin

Members:
- D02348  Dicloxacillin (USAN/INN)
- D02137  Dicloxacillin sodium (USP); Dicloxacillin sodium hydrate (JP19)  <US>

Comment:
- ATC code: J01CF01
